PAN1 (SGD:S000001445)
GO-CAM causal activity model. Organism: Saccharomyces cerevisiae S288C.

Annotated activities:
- PAN1 has Arp2/3 complex binding [PMID 11433303]
- PAN1 acts in actin cortical patch assembly [PMID 18177206]
- PAN1 acts in positive regulation of Arp2/3 complex-mediated actin nucleation [PMID 11433303]
- PAN1 acts in endocytosis [PMID 8978817]
- PAN1 acts in axial cellular bud site selection [PMID 8756649]
- PAN1 acts in bipolar cellular bud site selection [PMID 8756649]
Other statements:
- PAN1 (located in actin cortical patch) [PMID 16824951]
- PAN1 (located in cellular bud neck) [PMID 26928762]
- PAN1 (located in cytoplasm) [PMID 17967424]
- PAN1 (located in mating projection tip) [PMID 19053807]
- PAN1 (located in nucleus) [PMID 17967424]
- PAN1 (located in plasma membrane) [PMID 11914276]
- PAN1 (part of actin cytoskeleton-regulatory complex) [PMID 17151356]